A biochemical reaction

Equation:
LL-2,6-Diaminoheptanedioate + 2-Oxoglutarate <=> 2,3,4,5-Tetrahydrodipicolinate + L-Glutamate + H2O

Compounds:
* H2O (C00001, H2O)
* L-Glutamate (C00025, C5H9NO4)
* 2-Oxoglutarate (C00026, C5H6O5)
* LL-2,6-Diaminoheptanedioate (C00666, C7H14N2O4)
* 2,3,4,5-Tetrahydrodipicolinate (C03972, C7H9NO4)

Substrate-product pairs:
* L-Glutamate / 2-Oxoglutarate (RC00006)
* LL-2,6-Diaminoheptanedioate / 2,3,4,5-Tetrahydrodipicolinate (RC01847)

Pathways:
* Lysine biosynthesis (map00300)
* Metabolic pathways (map01100)
* Biosynthesis of secondary metabolites (map01110)
* Biosynthesis of amino acids (map01230)

Modules:
* Lysine biosynthesis, DAP aminotransferase pathway, aspartate => lysine (M00527)

Name of this reaction: LL-2,6-diaminoheptanedioate:2-oxoglutarate aminotransferase
KEGG reaction R07613

Enzymes:
* LL-diaminopimelate aminotransferase (EC 2.6.1.83)

Orthologs:
* LL-diaminopimelate aminotransferase (K10206): Arabidopsis ALD1, AGD2

Cross-references:
* RHEA: 23991
